serine---tRNA ligase (EC 6.1.1.11): catalytic mechanism

Serine-tRNA ligase (EC:6.1.1.11) exists as monomer and belongs to the aminoacyl-tRNA synthetase class IIa. It catalyses the attachment of serine to tRNA (Ser). It is also able to aminoacylate tRNA (Sec) with serine, to form the misacylated tRNA L-seryl-tRNA (Sec), which will be further converted into selenocysteinyl-tRNA (Sec).
Reference protein: Serine--tRNA ligase, serS (P34945) of Thermus thermophilus (strain ATCC BAA-163 / DSM 7039 / HB27)
Reaction: L-serine zwitterion (CHEBI:33384) + AMP 3'-end(1-) residue (CHEBI:78442) + ATP(4-) (CHEBI:30616) => 3'-(L-seryl)adenylyl(1-) group (CHEBI:78533) + adenosine 5'-monophosphate(2-) (CHEBI:456215) + diphosphate(3-) (CHEBI:33019) + hydron (CHEBI:15378)

Mechanism proposal 1 (rating 3 of 3): This enzyme catalyzes two successive transfer reactions. Firstly, it transfers the adenylate from ATP (the first substrate) to the carboxylate of the second substrate, serine, resulting in the formation of seryl-adenylate (intermediate) and the release of the inorganic pyrophosphate. Secondly, it transfers the acyl group from the intermediate to the 3'-OH of tRNA(Ser). The ATP is found in an unusual bent conformation, stabilised by interactions with conserved arginines and three manganese ions.
Step 1. 
References: Crystal structures at 2.5 angstrom resolution of seryl-tRNA synthetase complexed with two analogs of seryl adenylate. (PMID:8128224); Refined crystal structure of the seryl-tRNA synthetase from Thermus thermophilus at 2.5 A resolution. (PMID:8230201)

Catalytic residues:
- Glu345 (Glu345 in PDB 1ses chain A, CATH 3.30.930.10): metal ligand
- Ser348 (Ser348 in PDB 1ses chain A, CATH 3.30.930.10): metal ligand
- Arg386 (Arg386 in PDB 1ses chain A, CATH 3.30.930.10): electrostatic stabiliser
- Arg256 (Arg256 in PDB 1ses chain A, CATH 3.30.930.10): electrostatic stabiliser
- Arg271 (Arg271 in PDB 1ses chain A, CATH 3.30.930.10): electrostatic stabiliser
